Ethanol (part 15 of 16)
Mus musculus, Comparative Toxicogenomics Database, MeSH D000431

- AM 251 inhibits the reaction [1-pentyl-3-(1-naphthoyl)indole promotes the reaction [Ethanol affects motor behavior]] (PMID 33068620)
- AM 251 inhibits the reaction [Dronabinol promotes the reaction [Ethanol affects motor behavior]] (PMID 33068620)
- AM 251 inhibits the reaction [N-(1-(aminocarbonyl)-2-methylpropyl)-1-(cyclohexylmethyl)-1H-indazole-3-carboxamide promotes the reaction [Ethanol affects motor behavior]] (PMID 33068620)
- Dronabinol promotes the reaction [Ethanol affects motor behavior] (PMID 33068620)
- Ethanol affects motor behavior (PMID 33068620)
- N-(1-(aminocarbonyl)-2-methylpropyl)-1-(cyclohexylmethyl)-1H-indazole-3-carboxamide promotes the reaction [Ethanol affects motor behavior] (PMID 33068620)
- 5-aminoisoquinolinone inhibits the reaction [Ethanol results in decreased NAD biosynthetic process], in Liver (PMID 27984176)
- Ethanol results in decreased NAD biosynthetic process, in Liver (PMID 27984176)
- N-(oxo-5,6-dihydrophenanthridin-2-yl)-N,N-dimethylacetamide hydrochloride inhibits the reaction [Ethanol results in decreased NAD biosynthetic process], in Liver (PMID 27984176)
- 5-aminoisoquinolinone inhibits the reaction [Ethanol results in decreased NADH dehydrogenase (ubiquinone) activity], in Liver, Mitochondria (PMID 27984176)
- Ethanol results in decreased NADH dehydrogenase (ubiquinone) activity, in Liver, Mitochondria (PMID 27984176)
- N-(oxo-5,6-dihydrophenanthridin-2-yl)-N,N-dimethylacetamide hydrochloride inhibits the reaction [Ethanol results in decreased NADH dehydrogenase (ubiquinone) activity], in Liver, Mitochondria (PMID 27984176)
- PARP1 protein affects the reaction [Ethanol results in decreased NADH dehydrogenase (ubiquinone) activity], in Liver, Mitochondria (PMID 27984176)
- Ethanol results in increased necroptotic process, in Liver (PMID 26769846)
- [Ethanol co-treated with Carbon Tetrachloride co-treated with 4-O-methylhonokiol] results in increased necrotic cell death, in Liver (PMID 28689299)
- Ethanol results in increased necrotic cell death, in Liver (PMID 31785310)
- Ethanol results in increased negative regulation of adipose tissue development, in Adipose Tissue, White (PMID 34116071)
- Ethanol results in increased negative regulation of cell population proliferation, in Adrenal Cortex (PMID 29524503)
- Ethanol results in increased negative regulation of cell population proliferation, in Hepatocytes, Cell Line (PMID 37898230)
- Ethanol promotes the reaction [Dietary Fats results in decreased negative regulation of cytosolic calcium ion concentration], in Myocytes, Cardiac (PMID 25549548)
- Ethanol deficiency results in increased negative regulation of feeding behavior (PMID 27126842)
- Ethanol results in increased negative regulation of feeding behavior, in Adipose Tissue, White (PMID 34116071)
- Ethanol results in increased negative regulation of insulin-like growth factor receptor signaling pathway, in Adrenal Cortex (PMID 29524503)
- Ethanol results in increased negative regulation of multicellular organism growth, in Body Regions (PMID 29317476, 34405320)
- nicotinamide-beta-riboside inhibits the reaction [Ethanol results in increased negative regulation of multicellular organism growth], in Body Regions (PMID 29317476)
- N-(oxo-5,6-dihydrophenanthridin-2-yl)-N,N-dimethylacetamide hydrochloride inhibits the reaction [Ethanol results in increased negative regulation of multicellular organism growth], in Body Regions (PMID 29317476)
- olaparib inhibits the reaction [Ethanol results in increased negative regulation of multicellular organism growth], in Body Regions (PMID 29317476)
- pterostilbene inhibits the reaction [Ethanol results in increased negative regulation of multicellular organism growth], in Body Regions (PMID 34405320)
- rucaparib inhibits the reaction [Ethanol results in increased negative regulation of multicellular organism growth], in Body Regions (PMID 29317476)
- SESN2 protein promotes the reaction [pterostilbene inhibits the reaction [Ethanol results in increased negative regulation of multicellular organism growth]], in Body Regions (PMID 34405320)
- diallyl disulfide inhibits the reaction [[Ethanol co-treated with Lipopolysaccharides] results in increased negative regulation of peptidyl-threonine phosphorylation], in Hepatocytes, Cell Line (PMID 35526736)
- diallyl disulfide inhibits the reaction [Ethanol results in increased negative regulation of peptidyl-threonine phosphorylation], in Liver (PMID 35526736)
- [Ethanol co-treated with Lipopolysaccharides] results in increased negative regulation of peptidyl-threonine phosphorylation, in Hepatocytes, Cell Line (PMID 35526736)
- Ethanol results in increased negative regulation of peptidyl-threonine phosphorylation, in Liver (PMID 35526736)
- Ethanol results in increased negative regulation of protein localization to nucleus, in Liver (PMID 32492475)
- Ethanol results in increased negative regulation of protein localization to nucleus, in Hepatocytes, Cell Line (PMID 32492475)
- [Ethanol results in increased negative regulation of protein localization to nucleus] which affects the localization of and results in decreased activity of FOXO1 protein, in Hepatocytes, Cell Line (PMID 32492475)
- [Ethanol results in increased negative regulation of protein localization to nucleus] which affects the localization of FOXO1 protein, in Liver (PMID 32492475)
- Ethanol results in increased negative regulation of protein serine/threonine kinase activity, in Liver (PMID 27688165)
- thymoquinone inhibits the reaction [Ethanol results in increased negative regulation of protein serine/threonine kinase activity], in Liver (PMID 27688165)
- 4-hydroxy-3-(4-(2-hydroxyphenyl)phenyl)-6-oxo-7H-thieno(2,3-b)pyridine-5-carbonitrile promotes the reaction [Ethanol results in increased negative regulation of ribosome biogenesis], in Embryo, Mammalian, Neural Crest, Cell Line (PMID 39521100)
- dorsomorphin inhibits the reaction [Ethanol results in increased negative regulation of ribosome biogenesis], in Embryo, Mammalian, Neural Crest, Cell Line (PMID 39521100)
- Ethanol results in increased negative regulation of ribosome biogenesis, in Embryo, Mammalian, Neural Crest, Cell Line (PMID 39521100)
- [Ethanol results in increased phosphorylation of PRKAA1 protein] which results in increased negative regulation of ribosome biogenesis, in Embryo, Mammalian, Neural Crest, Cell Line (PMID 39521100)
- [Ethanol results in increased phosphorylation of PRKAA2 protein] which results in increased negative regulation of ribosome biogenesis, in Embryo, Mammalian, Neural Crest, Cell Line (PMID 39521100)
- RPS6KB1 protein inhibits the reaction [Ethanol results in increased negative regulation of ribosome biogenesis], in Embryo, Mammalian, Neural Crest, Cell Line (PMID 39521100)
- Sirolimus promotes the reaction [Ethanol results in increased negative regulation of ribosome biogenesis], in Embryo, Mammalian, Neural Crest, Cell Line (PMID 39521100)
- Ethanol results in increased negative regulation of superoxide dismutase activity, in Liver (PMID 24569067)
- Ethanol results in increased negative regulation of superoxide dismutase activity, in Hepatocytes, Cells, Cultured (PMID 27198676)
- [Iron co-treated with Ethanol] results in increased negative regulation of superoxide dismutase activity, in Liver (PMID 24569067)
- Quercetin inhibits the reaction [Ethanol results in increased negative regulation of superoxide dismutase activity], in Liver (PMID 24569067)
- Quercetin inhibits the reaction [[Iron co-treated with Ethanol] results in increased negative regulation of superoxide dismutase activity], in Liver (PMID 24569067)
- Ethanol affects neural tube development, in Embryo, Mammalian, Neural Tube (PMID 19091803, 34492310)
- Folic Acid inhibits the reaction [Ethanol affects neural tube development], in Embryo, Mammalian, Neural Tube (PMID 19091803)
- Dexmedetomidine inhibits the reaction [Ethanol results in decreased neurogenesis], in Dentate Gyrus (PMID 31954762)
- Ethanol results in decreased neurogenesis, in Dentate Gyrus (PMID 31954762)
- Ethanol promotes the reaction [1-pentyl-3-(1-naphthoyl)indole results in decreased neuronal signal transduction], in Cerebellum, Cells, Cultured (PMID 33068620)
- Ethanol results in decreased neuronal signal transduction, in Cerebellum, Cells, Cultured (PMID 33068620)
- Ethanol results in increased neuron death, in Dentate Gyrus, Stem Cells (PMID 36402194)
- Ethanol results in decreased neutrophil homeostasis, in Blood (PMID 34808223)
- Ethanol results in increased neutrophil migration, in Liver (PMID 26769846)
- costunolide inhibits the reaction [Ethanol results in increased nitric oxide biosynthetic process], in Stomach (PMID 26970604)
- dehydrocostus lactone inhibits the reaction [Ethanol results in increased nitric oxide biosynthetic process], in Stomach (PMID 26970604)
- Ethanol results in increased nitric oxide biosynthetic process, in Stomach (PMID 26970604)
- Ethanol results in increased nitric oxide biosynthetic process, in Liver (PMID 28882574)
- gadolinium chloride inhibits the reaction [Ethanol results in increased nitric oxide biosynthetic process], in Liver (PMID 28882574)
- Omeprazole inhibits the reaction [Ethanol results in increased nitric oxide biosynthetic process], in Stomach (PMID 26970604)
- [Ethanol co-treated with lipopolysaccharide, E coli O55-B5] affects nitric oxide metabolic process, in Serum (PMID 33516661)
- [[Ethanol co-treated with lipopolysaccharide, E coli O55-B5] affects nitric oxide metabolic process] which results in decreased abundance of Nitric Oxide, in Serum (PMID 33516661)
- Ethanol promotes the reaction [[lipopolysaccharide, E coli O55-B5 affects nitric oxide metabolic process] which results in increased abundance of Nitric Oxide], in Brain (PMID 33516661)
- Ethanol affects nose development, in Embryo, Mammalian, Nose (PMID 19091803)
- Ethanol results in decreased ossification, in Bone and Bones, Tibia (PMID 24872432)
- Ethanol results in decreased osteoblast differentiation, in Bone and Bones, Cells, Cultured (PMID 24872432)
- Genistein inhibits the reaction [Ethanol results in decreased osteoblast differentiation], in Bone and Bones, Cells, Cultured (PMID 24872432)
- [(4-(((2-(3-fluoro-4-(trifluoromethyl)phenyl)-4-methyl-1,3-thiazol-5-yl)methyl)sulfanyl)-2-methylphenoxy)acetic acid results in increased paracrine signaling] inhibits the reaction [Ethanol results in increased expression of CYP2B10 mRNA], in Liver (PMID 27765815)
- [(4-(((2-(3-fluoro-4-(trifluoromethyl)phenyl)-4-methyl-1,3-thiazol-5-yl)methyl)sulfanyl)-2-methylphenoxy)acetic acid results in increased paracrine signaling] inhibits the reaction [Ethanol results in increased expression of CYP2B10 mRNA], in Hepatocytes, Cells, Cultured (PMID 27765815)
- [(4-(((2-(3-fluoro-4-(trifluoromethyl)phenyl)-4-methyl-1,3-thiazol-5-yl)methyl)sulfanyl)-2-methylphenoxy)acetic acid results in increased paracrine signaling] inhibits the reaction [Ethanol results in increased expression of CYP2B10 protein], in Liver (PMID 27765815)
- PPARD gene mutant form inhibits the reaction [[(4-(((2-(3-fluoro-4-(trifluoromethyl)phenyl)-4-methyl-1,3-thiazol-5-yl)methyl)sulfanyl)-2-methylphenoxy)acetic acid results in increased paracrine signaling] inhibits the reaction [Ethanol results in increased expression of CYP2B10 mRNA]], in Liver (PMID 27765815)
- PPARD gene mutant form inhibits the reaction [[(4-(((2-(3-fluoro-4-(trifluoromethyl)phenyl)-4-methyl-1,3-thiazol-5-yl)methyl)sulfanyl)-2-methylphenoxy)acetic acid results in increased paracrine signaling] inhibits the reaction [Ethanol results in increased expression of CYP2B10 mRNA]], in Hepatocytes, Cells, Cultured (PMID 27765815)
- PPARD gene mutant form inhibits the reaction [[(4-(((2-(3-fluoro-4-(trifluoromethyl)phenyl)-4-methyl-1,3-thiazol-5-yl)methyl)sulfanyl)-2-methylphenoxy)acetic acid results in increased paracrine signaling] inhibits the reaction [Ethanol results in increased expression of CYP2B10 protein]], in Liver (PMID 27765815)
- Ethanol results in increased peptidase activator activity involved in apoptotic process, in Neural Crest, Multipotent Stem Cells (PMID 27270636)
- MAPK14 protein promotes the reaction [Ethanol results in increased peptidase activator activity involved in apoptotic process], in Neural Crest, Multipotent Stem Cells (PMID 27270636)
- SIAH1 protein promotes the reaction [Ethanol results in increased peptidase activator activity involved in apoptotic process], in Neural Crest, Multipotent Stem Cells (PMID 27270636)
- 5-aminoisoquinolinone inhibits the reaction [Ethanol results in increased peptidyl-tyrosine modification], in Liver (PMID 27984176)
- Ethanol results in increased peptidyl-tyrosine modification, in Liver (PMID 27984176)
- N-(oxo-5,6-dihydrophenanthridin-2-yl)-N,N-dimethylacetamide hydrochloride inhibits the reaction [Ethanol results in increased peptidyl-tyrosine modification], in Liver (PMID 27984176)
- PARP1 protein affects the reaction [Ethanol results in increased peptidyl-tyrosine modification], in Liver (PMID 27984176)
- Ethanol results in increased positive regulation of angiogenesis, in Lung (PMID 27840117)
- Ethanol results in increased positive regulation of apoptotic DNA fragmentation, in Neural Crest, Multipotent Stem Cells (PMID 27270636)
- MAPK14 protein promotes the reaction [Ethanol results in increased positive regulation of apoptotic DNA fragmentation], in Neural Crest, Multipotent Stem Cells (PMID 27270636)
- SIAH1 protein promotes the reaction [Ethanol results in increased positive regulation of apoptotic DNA fragmentation], in Neural Crest, Multipotent Stem Cells (PMID 27270636)
- 4-hydroxy-3-(4-(2-hydroxyphenyl)phenyl)-6-oxo-7H-thieno(2,3-b)pyridine-5-carbonitrile promotes the reaction [Ethanol results in increased positive regulation of apoptotic process], in Embryo, Mammalian, Neural Crest, Cell Line (PMID 39521100)
- Betaine inhibits the reaction [Ethanol results in increased positive regulation of apoptotic process], in Liver (PMID 32492475)
- cobaltiprotoporphyrin inhibits the reaction [Ethanol results in increased positive regulation of apoptotic process], in Liver (PMID 24946281)
- diallyl disulfide inhibits the reaction [Ethanol results in increased positive regulation of apoptotic process], in Liver (PMID 35526736)
- dorsomorphin inhibits the reaction [Ethanol results in increased positive regulation of apoptotic process], in Embryo, Mammalian, Neural Crest, Cell Line (PMID 39521100)
- Ethanol inhibits the reaction [4-Nitroquinoline-1-oxide results in increased positive regulation of apoptotic process], in Esophagus (PMID 37406968)
- [Ethanol results in increased phosphorylation of PRKAA1 protein] which results in increased positive regulation of apoptotic process, in Embryo, Mammalian, Neural Crest, Cell Line (PMID 39521100)
- [Ethanol results in increased phosphorylation of PRKAA2 protein] which results in increased positive regulation of apoptotic process, in Embryo, Mammalian, Neural Crest, Cell Line (PMID 39521100)
- Ethanol results in increased positive regulation of apoptotic process, in Liver (PMID 24946281, 32492475, 35526736)
- Ethanol results in increased positive regulation of apoptotic process, in Sertoli Cells, Cell Line (PMID 27033740)
- Ethanol results in increased positive regulation of apoptotic process, in Heart (PMID 28962519)
- Ethanol results in increased positive regulation of apoptotic process, in Liver, Hepatocytes (PMID 25927324)
- Ethanol results in increased positive regulation of apoptotic process, in Epithelial Cells, Colon (PMID 35639301)
- Ethanol results in increased positive regulation of apoptotic process, in Embryo, Mammalian, Neural Crest, Cell Line (PMID 39521100)
- platycodin D inhibits the reaction [Ethanol results in increased positive regulation of apoptotic process], in Liver, Hepatocytes (PMID 25927324)
- RPS6KB1 protein inhibits the reaction [Ethanol results in increased positive regulation of apoptotic process], in Embryo, Mammalian, Neural Crest, Cell Line (PMID 39521100)
- Sirolimus promotes the reaction [Ethanol results in increased positive regulation of apoptotic process], in Embryo, Mammalian, Neural Crest, Cell Line (PMID 39521100)
- sodium boranocarbonate inhibits the reaction [Ethanol results in increased positive regulation of apoptotic process], in Liver (PMID 24946281)
- sodium propionate inhibits the reaction [Ethanol results in increased positive regulation of apoptotic process], in Epithelial Cells, Colon (PMID 35639301)
- tetrakis(N-methyl-4-pyridiniumyl)porphine manganese(III) complex inhibits the reaction [Ethanol results in increased positive regulation of apoptotic process], in Heart (PMID 28962519)
- TP53 protein promotes the reaction [Ethanol results in increased positive regulation of apoptotic process], in Embryo, Mammalian, Neural Crest, Cell Line (PMID 39521100)
- Zinc inhibits the reaction [Ethanol results in increased positive regulation of apoptotic process], in Sertoli Cells, Cell Line (PMID 27033740)
- Ethanol results in increased positive regulation of autophagosome assembly, in Adrenal Cortex (PMID 29524503)
- Ethanol results in increased positive regulation of autophagosome assembly, in Liver, Cell Line (PMID 36535314)
- Thymol inhibits the reaction [Ethanol results in increased positive regulation of autophagosome assembly], in Liver, Cell Line (PMID 36535314)
- Ethanol results in increased positive regulation of autophagy, in Hepatocytes, Cell Line (PMID 37898230)
- Ethanol results in increased positive regulation of autophagy, in Liver (PMID 37898230)
- Ethanol results in increased positive regulation of cellular extravasation, in Liver (PMID 24946281)
- sodium boranocarbonate inhibits the reaction [Ethanol results in increased positive regulation of cellular extravasation], in Liver (PMID 24946281)
- Ethanol results in increased positive regulation of ceramide biosynthetic process, in Liver (PMID 20224005)
- Ethanol results in increased positive regulation of cysteine-type endopeptidase activity involved in execution phase of apoptosis, in Neural Crest, Cell Line (PMID 29069573)
- sulforaphane inhibits the reaction [Ethanol results in increased positive regulation of cysteine-type endopeptidase activity involved in execution phase of apoptosis], in Neural Crest, Cell Line (PMID 29069573)
- Ethanol results in increased positive regulation of cytokine production involved in inflammatory response, in Liver (PMID 25927324)
- platycodin D inhibits the reaction [Ethanol results in increased positive regulation of cytokine production involved in inflammatory response], in Liver (PMID 25927324)
- Ethanol promotes the reaction [Dietary Fats results in decreased positive regulation of cytosolic calcium ion concentration], in Myocytes, Cardiac (PMID 25549548)
- Ethanol results in increased positive regulation of dopamine secretion, in Neostriatum, Extracellular Space (PMID 26711020)
- Ethanol inhibits the reaction [[INS protein co-treated with 1-Methyl-3-isobutylxanthine co-treated with Dexamethasone] results in increased positive regulation of fat cell differentiation], in 3T3-L1 Cells (PMID 32171850)
- Ethanol results in increased positive regulation of glutathione peroxidase activity, in Liver (PMID 31374322)
- torularhodin inhibits the reaction [Ethanol results in increased positive regulation of glutathione peroxidase activity], in Liver (PMID 31374322)
- Ethanol results in increased positive regulation of heart rate, in Embryo, Mammalian, Heart (PMID 26074427)
- Ethanol results in increased positive regulation of histone deacetylase activity, in Neural Crest, Cell Line (PMID 29069573)
- sulforaphane inhibits the reaction [Ethanol results in increased positive regulation of histone deacetylase activity], in Neural Crest, Cell Line (PMID 29069573)
- diallyl disulfide inhibits the reaction [[Ethanol co-treated with Lipopolysaccharides] results in increased positive regulation of I-kappaB kinase/NF-kappaB signaling], in Hepatocytes, Cell Line, Macrophages, Cell Line, Tumor (PMID 35526736)
- diallyl disulfide inhibits the reaction [Ethanol results in increased positive regulation of I-kappaB kinase/NF-kappaB signaling], in Liver (PMID 35526736)
- [Ethanol co-treated with Lipopolysaccharides] results in increased positive regulation of I-kappaB kinase/NF-kappaB signaling, in Hepatocytes, Cell Line, Macrophages, Cell Line, Tumor (PMID 35526736)
- Ethanol results in increased positive regulation of I-kappaB kinase/NF-kappaB signaling, in Liver (PMID 35526736)
- Ethanol results in increased positive regulation of intrinsic apoptotic signaling pathway by p53 class mediator, in Neural Crest, Multipotent Stem Cells (PMID 27270636)
- MAPK14 protein promotes the reaction [Ethanol results in increased positive regulation of intrinsic apoptotic signaling pathway by p53 class mediator], in Neural Crest, Multipotent Stem Cells (PMID 27270636)
- SIAH1 protein promotes the reaction [Ethanol results in increased positive regulation of intrinsic apoptotic signaling pathway by p53 class mediator], in Neural Crest, Multipotent Stem Cells (PMID 27270636)
- Ethanol inhibits the reaction [[INS protein co-treated with 1-Methyl-3-isobutylxanthine co-treated with Dexamethasone] results in increased positive regulation of lipid metabolic process], in 3T3-L1 Cells (PMID 32171850)
- Ethanol inhibits the reaction [[[INS protein co-treated with 1-Methyl-3-isobutylxanthine co-treated with Dexamethasone] results in increased positive regulation of lipid metabolic process] which results in decreased secretion of Glycerol], in 3T3-L1 Cells, Extracellular Space (PMID 32171850)
- Ethanol inhibits the reaction [[[INS protein co-treated with 1-Methyl-3-isobutylxanthine co-treated with Dexamethasone] results in increased positive regulation of lipid metabolic process] which results in increased abundance of Triglycerides], in 3T3-L1 Cells, Intracellular Space (PMID 32171850)
- diallyl disulfide inhibits the reaction [[Ethanol co-treated with Lipopolysaccharides] results in increased positive regulation of macrophage activation], in Macrophages, Cell Line, Tumor (PMID 35526736)
- diallyl disulfide inhibits the reaction [Ethanol results in increased positive regulation of macrophage activation], in Liver, Macrophages (PMID 35526736)
- diallyl disulfide inhibits the reaction [[Ethanol results in increased positive regulation of macrophage activation] which results in increased expression of ADGRE1 mRNA], in Liver, Macrophages (PMID 35526736)
- diallyl disulfide inhibits the reaction [[Ethanol results in increased positive regulation of macrophage activation] which results in increased expression of ADGRE1 protein], in Liver, Macrophages (PMID 35526736)
- diallyl disulfide inhibits the reaction [[Ethanol results in increased positive regulation of macrophage activation] which results in increased expression of CCL2 mRNA], in Liver (PMID 35526736)
- diallyl disulfide inhibits the reaction [[Ethanol results in increased positive regulation of macrophage activation] which results in increased expression of IL1B mRNA], in Liver (PMID 35526736)
- diallyl disulfide inhibits the reaction [[Ethanol results in increased positive regulation of macrophage activation] which results in increased expression of IL6 mRNA], in Liver (PMID 35526736)
- diallyl disulfide inhibits the reaction [[Ethanol results in increased positive regulation of macrophage activation] which results in increased expression of NOS2 mRNA], in Liver (PMID 35526736)
- diallyl disulfide inhibits the reaction [[Ethanol results in increased positive regulation of macrophage activation] which results in increased expression of TNF mRNA], in Liver (PMID 35526736)
- [Ethanol co-treated with Lipopolysaccharides] results in increased positive regulation of macrophage activation, in Macrophages, Cell Line, Tumor (PMID 35526736)
- Ethanol results in increased positive regulation of macrophage activation, in Liver, Macrophages (PMID 35526736)
- [Ethanol results in increased positive regulation of macrophage activation] which results in increased expression of ADGRE1 mRNA, in Liver, Macrophages (PMID 35526736)
- [Ethanol results in increased positive regulation of macrophage activation] which results in increased expression of ADGRE1 protein, in Liver, Macrophages (PMID 35526736)
- [Ethanol results in increased positive regulation of macrophage activation] which results in increased expression of CCL2 mRNA, in Liver (PMID 35526736)
- [Ethanol results in increased positive regulation of macrophage activation] which results in increased expression of IL1B mRNA, in Liver (PMID 35526736)
- [Ethanol results in increased positive regulation of macrophage activation] which results in increased expression of IL6 mRNA, in Liver (PMID 35526736)
- [Ethanol results in increased positive regulation of macrophage activation] which results in increased expression of NOS2 mRNA, in Liver (PMID 35526736)
- [Ethanol results in increased positive regulation of macrophage activation] which results in increased expression of TNF mRNA, in Liver (PMID 35526736)
- diallyl disulfide inhibits the reaction [Ethanol results in increased positive regulation of macrophage chemotaxis], in Liver, Macrophages (PMID 35526736)
- Ethanol results in increased positive regulation of macrophage chemotaxis, in Liver (PMID 34405320)
- Ethanol results in increased positive regulation of macrophage chemotaxis, in Liver, Macrophages (PMID 35526736)
- pterostilbene inhibits the reaction [Ethanol results in increased positive regulation of macrophage chemotaxis], in Liver (PMID 34405320)
- SESN2 protein promotes the reaction [pterostilbene inhibits the reaction [Ethanol results in increased positive regulation of macrophage chemotaxis]], in Liver (PMID 34405320)
- Ethanol results in increased positive regulation of NAD metabolic process, in Liver (PMID 29317476)
- [Ethanol results in increased positive regulation of NAD metabolic process] which results in decreased abundance of NAD, in Liver (PMID 29317476)
- N-(oxo-5,6-dihydrophenanthridin-2-yl)-N,N-dimethylacetamide hydrochloride inhibits the reaction [Ethanol results in increased positive regulation of NAD metabolic process], in Liver (PMID 29317476)
- N-(oxo-5,6-dihydrophenanthridin-2-yl)-N,N-dimethylacetamide hydrochloride inhibits the reaction [[Ethanol results in increased positive regulation of NAD metabolic process] which results in decreased abundance of NAD], in Liver (PMID 29317476)
- rucaparib inhibits the reaction [Ethanol results in increased positive regulation of NAD metabolic process], in Liver (PMID 29317476)
- rucaparib inhibits the reaction [[Ethanol results in increased positive regulation of NAD metabolic process] which results in decreased abundance of NAD], in Liver (PMID 29317476)
- benzyloxycarbonyl-valyl-alanyl-aspartyl-fluoromethane promotes the reaction [Ethanol promotes the reaction [TNF protein results in increased positive regulation of necroptotic process]], in Hepatocytes, Cells, Cultured (PMID 24946281)
- cobaltiprotoporphyrin inhibits the reaction [Ethanol promotes the reaction [TNF protein results in increased positive regulation of necroptotic process]], in Hepatocytes, Cells, Cultured (PMID 24946281)
- Ethanol promotes the reaction [TNF protein results in increased positive regulation of necroptotic process], in Hepatocytes, Cells, Cultured (PMID 24946281)
- Ethanol results in increased positive regulation of necroptotic process, in Hepatocytes, Cell Line (PMID 37898230)
- Ethanol results in increased positive regulation of necroptotic process, in Liver (PMID 37898230)
- HMOX1 inhibits the reaction [Ethanol promotes the reaction [TNF protein results in increased positive regulation of necroptotic process]], in Hepatocytes, Cell Line (PMID 24946281)
- necrostatin-1 inhibits the reaction [Ethanol promotes the reaction [TNF protein results in increased positive regulation of necroptotic process]], in Hepatocytes, Cells, Cultured (PMID 24946281)
- tricarbonylchloro(glycinato)ruthenium(II) inhibits the reaction [Ethanol promotes the reaction [TNF protein results in increased positive regulation of necroptotic process]], in Hepatocytes, Cells, Cultured (PMID 24946281)
- Ethanol promotes the reaction [mephedrone results in decreased positive regulation of neurogenesis], in Dentate Gyrus (PMID 26747301)
- Cannabidiol inhibits the reaction [Ethanol results in increased positive regulation of neutrophil extravasation], in Liver, Neutrophils (PMID 28935932)
- diallyl disulfide inhibits the reaction [Ethanol results in increased positive regulation of neutrophil extravasation], in Liver, Neutrophils (PMID 35526736)
- Ethanol results in increased positive regulation of neutrophil extravasation, in Liver, Neutrophils (PMID 28935932, 35526736)
- [Ethanol co-treated with Hydrochloric Acid] results in increased positive regulation of nitric oxide biosynthetic process, in Gastric Mucosa (PMID 25478868)
- Ethanol results in increased positive regulation of nitric oxide biosynthetic process, in Liver, Cell Line (PMID 36535314)
- Thalidomide inhibits the reaction [[Ethanol co-treated with Hydrochloric Acid] results in increased positive regulation of nitric oxide biosynthetic process], in Gastric Mucosa (PMID 25478868)
